4-Aminobiphenyl to CYP-mediated metabolism
KEGG network element N01396, Homo sapiens
Type: Env factor

[Definition]
4-ABP -- CYP1A2 -> C03622 -> Cu -> Superoxide

[Steps]
Step 1: 4-ABP (4-Aminobiphenyl) is converted or moved to C03622 (N-Hydroxy-4-aminobiphenyl) by CYP1A2.
Step 2: C03622 leads to Cu (Copper).
Step 3: Cu leads to Superoxide.

[Perturbants]
  C10998 (4-ABP)  4-Aminobiphenyl

[Metabolites]
  N-Hydroxy-4-aminobiphenyl (C03622)
  Copper (C00070)
  Superoxide (C00704)

[Genes]
  CYP1A2; cytochrome P450 family 1 subfamily A member 2 (GeneID 1544)

[Network maps]
  CYP-mediated ROS formation (cancer) (nt06251)

[Pathways]
  Chemical carcinogenesis - reactive oxygen species (hsa05208)

[Diseases]
  Bladder cancer (H00022)

[References]
  Kawanishi S et al. The role of metals in site-specific DNA damage with reference to carcinogenesis. Free Radic Biol Med 32:822-32 (2002) doi:10.1016/S0891-5849(02)00779-7
  Murata M et al. Mechanism of oxidative DNA damage induced by carcinogenic 4-aminobiphenyl. Free Radic Biol Med 30:765-73 (2001) doi:10.1016/S0891-5849(01)00463-4
